Putative site of action of PKCɛ in the amplification pathway of GSIS
Protein Kinase C Function in Muscle, Liver, and β-Cells and Its Therapeutic Implications for Type 2 Diabetes. Carsten Schmitz-Peiffer, et al. Diabetes. 2008 Jul;57(7):1774-1783. PMC2453608, FIG. 3

Putative site of action of PKCɛ in the amplification pathway of GSIS. Pyruvate, derived from glycolysis, undergoes two metabolic fates in mitochondria that together regulate GSIS. In the initiation pathway, it is subjected to oxidative phosphorylation to generate ATP, which leads to closure of ATP-dependent K+ channels, depolarization, and the gating of Ca2+ influx. In the amplification pathway, pyruvate augments Krebs cycle intermediates (anaplerosis), some of which can be exported to the cytosol to generate malonyl-CoA. This results in an inhibition of the β-oxidation of LCACs derived from exogenous fatty acids or mobilization of endogenous lipid stores. This favors the formation of esterification products di- or triacylglycerol (DAG or TG, respectively). PKCɛ, potentially activated by LCACs or DAG, appears to promote oxidation of lipid fuels at the expense of esterification pathways that are implicated in the amplification pathway. Whether PKCɛ acts directly at this site, or upstream at a step in anaplerosis, remains to be determined. For further explanation, see the text and Ref. .
